ginsenoside Re
organism not stated, Comparative Toxicogenomics Database, MeSH C049864

Effects on cell and tissue processes:
- ginsenoside Re inhibits the reaction [Hydrogen Peroxide results in increased cell death], in Astrocytes, Cells, Cultured (PMID 17659841)
- ginsenoside Re inhibits the reaction [Hydrogen Peroxide results in increased cellular response to reactive oxygen species], in Astrocytes, Cells, Cultured (PMID 17659841)
